MNXR186878: PqqA peptide cyclase

Reaction: 5'-deoxyadenosine (MNXM1103313) + H(+) (MNXM1) + PqqA-Proteins-with-linked-Glu-Tyr (MNXM727714) + L-methionine (MNXM738804) = S-adenosyl-L-methionine (MNXM1363767) + PqqA-Proteins (MNXM732469)
Mass and charge balanced.
Compounds:
- 5'-deoxyadenosine (MNXM1103313; chebi:17319), C10H13N5O3, charge 0, SMILES C[C@H]1O[C@@H](N2C=NC3=C2N=CN=C3N)[C@H](O)[C@@H]1O
- H(+) (MNXM1; mnx:PROTON), H, charge 1, SMILES [H+]
- PqqA-Proteins-with-linked-Glu-Tyr (MNXM727714; seedM:cpd27909), C20H20N5O8*5, charge 0, SMILES [*][NH2+][C@H]1CC(C(=O)[O-])C2=CC(=CC=C2O)C[C@@H](C([*])=O)NC(=O)[C@H]([*])NC(=O)[C@H]([*])NC(=O)[C@H]([*])NC1=O
- L-methionine (MNXM738804; chebi:57844), C5H11NO2S, charge 0, SMILES CSCC[C@H]([NH3+])C(=O)[O-]
- S-adenosyl-L-methionine (MNXM1363767; chebi:59789), C15H23N6O5S, charge 1, SMILES C[S+](CC[C@H]([NH3+])C(=O)[O-])C[C@H]1O[C@@H](N2C=NC3=C2N=CN=C3N)[C@H](O)[C@@H]1O
- PqqA-Proteins (MNXM732469; seedM:cpd27908), C20H22N5O8*5, charge 0, SMILES [*][NH2+][C@@H](CCC(=O)[O-])C(=O)N[C@@H]([*])C(=O)N[C@@H]([*])C(=O)N[C@@H]([*])C(=O)N[C@@H](CC1=CC=C(O)C=C1)C([*])=O
EC numbers: 1.21.98.4 (PqqA peptide cyclase)

The same reaction in each source database:
- ModelSEED rxn46443: S-Adenosyl-L-methionine + PqqA-Proteins = L-Methionine + H+ + 5'-Deoxyadenosine + PqqA-Proteins-with-linked-Glu-Tyr
